an L-valyl-[valyl-carrier protein] (cpd48799) in ModelSEED biochemistry

formula C19H36N4O9PR2S, charge 1; SMILES *[NH2+][C@@H](COP(=O)([O-])OCC(C)(C)[C@@H](O)C(=O)NCCC(=O)NCCSC(=O)[C@@H]([NH3+])C(C)C)C(*)=O

MetaCyc L-Val-Valyl-Carrier-Proteins

Formed in:
- (L-valyl)adenylate + a holo-[valyl-carrier protein] <=> AMP + H+ + an L-valyl-[valyl-carrier protein] (rxn57481)
- ATP + L-Valine + a holo-[valyl-carrier protein] <=> PPi + AMP + an L-valyl-[valyl-carrier protein] (rxn58353)
Consumed in:
- a D-valyl-[valyl-carrier protein] + an L-valyl-[valyl-carrier protein] + a (2R)-2-hydroxy-3-methylbutanoyl-[3-methyl-2-oxobutanoyl-carrier protein] + an S-lactoyl-[pyruvoyl-carrier protein] <=> 2 H+ + a holo-[3-methyl-2-oxobutanoyl-carrier protein] + a holo-[pyruvoyl-carrier protein] + a holo-[valyl-carrier protein] + D-Hiv-D-Val-L-Lac-L-Val-[valyl-carrier protein] (rxn58841)